GeneGO pathway map “Development_TGF-beta-dependent induction of EMT via SMADs” is significantly enriched for genes differentially expressed between MCF-7-Snail and MCF-7-Control cells
Snail-induced epithelial-to-mesenchymal transition of MCF-7 breast cancer cells: systems analysis of molecular changes and their effect on radiation and drug sensitivity. Roman Mezencev, et al. BMC Cancer. 2016;16:236. PMC4797178, F5

GeneGO pathway map “Development_TGF-beta-dependent induction of EMT via SMADs” is significantly enriched for genes differentially expressed between MCF-7-Snail and MCF-7-Control cells. Thermometers: red = object up-regulated in MCF-7-Snail cells; blue = object down-regulated in MCF-7-Snail cells; yellow = network object identified as over-connected to the list of differentially expressed genes. For more details on legend see https://portal.genego.com/legends/MetaCoreQuickReferenceGuide.pdf

Candidate Homo sapiens genes, from OCR of the figure and alias matching: HGF, SMAD3, SMAD2, SMAD4, ILK, SP1, HMGA2, HEY1, ETS1, ID2, RHOA, CDH2
Candidate Mus musculus genes, from OCR of the figure and alias matching: Ie, lla, Hgf, Smad3, Smad2, Smad4, Notch1, Ilk, Sp1, Hmga2, Hey1, Ets1, Id2, Rhoa, Cdh2
